A KEGG ortholog group

Pathways
- Neuroactive ligand-receptor interaction (map04080)
- Neuroactive ligand signaling (map04082)

Functional classification
- KEGG Orthology (KO) > Brite Hierarchies > Protein families: signaling and cellular processes > G protein-coupled receptors
- G protein-coupled receptors > Rhodopsin family > Peptide > Opioid

The ortholog described above: opioid growth factor receptor
KEGG ortholog K27951
Symbol: OGFR, OGFRL

Genes in model organisms
- Homo sapiens (human): OGFR, OGFRL1
- Mus musculus (house mouse): Ogfrl1, Ogfr
- Rattus norvegicus (rat): Ogfrl1, Ogfr
- Danio rerio (zebrafish): ogfr1, 100331260, 137496746, ogfr, ogfrl1, 799881

Cross-references
- GO: 0140625

References
- Zagon IS et al. Cloning, sequencing, chromosomal location, and function of cDNAs encoding an opioid growth factor receptor (OGFr) in humans. Brain Res 856:75-83 (2000) doi:10.1016/s0006-8993(99)02330-6
- Yamashita H et al. Androgen represses opioid growth factor receptor (OGFR) in human prostate cancer LNCaP cells and OGFR expression in human prostate cancer tissue. Am J Clin Exp Urol 6:164-171 (2018)
